SLC12A3 mutation
KEGG variant 6559v1, Homo sapiens
Type: Loss of function
Gene: SLC12A3  solute carrier family 12 member 3 isoform 3

## Variations
- mutations; OmimVar: 600968

## Networks
- Hormone/cytokine signaling (nt06325)

## Diseases
- Gitelman syndrome (H00240)

## References
- Glaudemans B et al. Novel NCC mutants and functional analysis in a new cohort of patients with Gitelman syndrome. Eur J Hum Genet 20:263-70 (2012) PMID:22009145
